EARP tethering complex
Organism: Homo sapiens
Complex Portal accession: CPX-6207
Also called: EARP complex; Endosome-Associated Recycling Protein complex; CATCHR family complex; GARPII complex

Multisubunit tethering complex that associates with Rab4-positive endosomes and promotes recycling of internalized transferrin receptor (TFRC) to the plasma membrane.

Gene Ontology: endocytic recycling (GO:0032456); EARP complex (GO:1990745); recycling endosome (GO:0055037)

Components:
VPS53 (Vacuolar protein sorting-associated protein 53 homolog, UniProt Q5VIR6)
VPS52 (Vacuolar protein sorting-associated protein 52 homolog, UniProt Q8N1B4)
VPS50 (Syndetin, UniProt Q96JG6)
VPS51 (Vacuolar protein sorting-associated protein 51 homolog, UniProt Q9UID3)

Evidence: physical interaction evidence used in manual assertion (ECO:0000353); intact:EBI-16150609
References: PMID 25799061